Pathway: adenosylcobalamin biosynthesis
Organism: Leptospira biflexa serovar Patoc (strain Patoc 1 / Ames)

Class: Cofactor biosynthesis

Sub-pathway: adenosylcobalamin from cob(II)yrinate a,c-diamide
Step 7 of 7: Adenosylcobinamide-GDP ribazoletransferase, gene cobS (LBF_2839), UniProt B0SFE6, EC 2.7.8.26
  alpha-ribazole + adenosylcob(III)inamide-GDP = adenosylcob(III)alamin + GMP + H(+) [RHEA:16049]
  alpha-ribazole 5'-phosphate + adenosylcob(III)inamide-GDP = adenosylcob(III)alamin 5'-phosphate + GMP + H(+) [RHEA:23560]
  Cofactors: Mg(2+)
  Location: Cell inner membrane; Multi-pass membrane protein
  Function: Joins adenosylcobinamide-GDP and alpha-ribazole to generate adenosylcobalamin (Ado-cobalamin). Also synthesizes adenosylcobalamin 5'-phosphate from adenosylcobinamide-GDP and alpha-ribazole 5'-phosphate.
  Evidence for the pathway: by sequence model
